Perazine dimalonate (JAN)
KEGG drug D01860

Properties
- Formula: C20H25N3S. (C3H4O4)2
- Exact mass: 547.1988
- Mol weight: 547.62

Efficacy
- Antipsychotic, Dopamine D2 receptor antagonist

Targets
- DRD2

Pathways of the targets
- Neuroactive ligand-receptor interaction (hsa04080)
- Dopaminergic synapse (hsa04728)

Class
- Neuropsychiatric agent
- DG03200  Antipsychotic agent
- DG01905  Phenothiazine antipsychotics

Classification
- Anatomical Therapeutic Chemical (ATC) classification > N NERVOUS SYSTEM > N05 PSYCHOLEPTICS > N05A ANTIPSYCHOTICS > N05AB Phenothiazines with piperazine structure > N05AB10 Perazine
- Drug groups > Neuropsychiatric agent > DG03200  Antipsychotic agent > DG01905  Phenothiazine antipsychotics > DG00881  Perazine
- Target-based classification of drugs > G Protein-coupled receptors > Rhodopsin family > Dopamine > DRD2

Comment
- Phenothiazine derivative
- ATC code: N05AB10
- Chemical structure group: DG00881

Cross-references
- CAS: 14777-25-4
- PubChem: 7848922
- ChEBI: 31978
- LigandBox: D01860
- J-GLOBAL: J369.086E
